Compound: 3-Oxoglutarate
KEGG compound C23054

Reactions:
2 Malonyl-CoA + H2O <=> 3-Oxoglutarate + 2 CoA + CO2 (R13516, EC 2.3.1.333)
1-Methylpyrrolinium + 3-Oxoglutarate <=> 4-(1-Methyl-2-pyrrolidinyl)-3-oxobutanoate + CO2 + H+ (R13544)

Pathways:
Tropane, piperidine and pyridine alkaloid biosynthesis (map00960)
Biosynthesis of secondary metabolites (map01110)
